Candidate Homo sapiens genes, from OCR of the figure and alias matching: PDK1, PI3, IRS1, IRS2, SOD2

Caption: In the insulin signalling pathway, insulin attaches to insulin receptors triggering its dimerization and the intracellular autophosphorylation of their tyrosine residues, which constitute an attachment for IRS proteins. These molecules also undergo phosphorylation and form a complex with PI3K utilizing SH2 domains. PI3K phosphorylates PIP2, which results in the formation of PIP3 and activation of PDK1/2. AKT is then phosphorylated and activated by PDK1/2, subsequently eliciting phosphorylation of AS160. The latter is responsible for GLUT4 translocation to the cellular membrane as well as glucose inflow. Nutrient overload, inflammation, and endoplasmic reticulum (ER) stress contribute to the pathological generation of ROS in obesity and T2DM. The mitochondria are a primary source of oxygen (O2-), which is dismutated into hydrogen peroxide (H2O2) by superoxide dismutase 1 (SOD1) in the mitochondrial intermembrane space and SOD2 in the mitochondrial matrix. H2O2 diffuses across the membranes to promote the activation of Ser/Thr protein kinases such as PKC, MAPKs, JNK, and p38 (activation of which may be partly mediated by oxidation and inactivation of MAPK phosphatases (MKPs)), which phosphorylate IRS-1/2 to inhibit the association of IRS-1/2 with the IR, thus promoting IRS-1/2 degradation and suppressing the recruitment and activation of PI3K. Proinflammatory cytokines such as TNF promote mitochondrial ROS generation and activate nicotinamide adenine dinucleotide phosphate oxidase (NOX) enzymes on the plasma membrane to contribute to the development of insulin resistance.
Paper: A Review on Oxidative Stress, Diabetic Complications, and the Roles of Honey Polyphenols. Visweswara Rao Pasupuleti, et al. Oxid Med Cell Longev. 2020;2020:8878172. PMC7704201, Figure 1
Pathway figure: In the insulin signalling pathway, insulin attaches to insulin receptors triggering its dimerization and the intracellular autophosphorylation of their tyrosine residues, which constitute an attachment for IRS proteins
